Organism: Atlantibacter hermannii (Escherichia hermannii)

Sub-pathway: pyruvate from D-glyceraldehyde 3-phosphate
Step 1 of 5: Glyceraldehyde-3-phosphate dehydrogenase, gene gap, UniProt P24750, EC 1.2.1.12
  D-glyceraldehyde 3-phosphate + phosphate + NAD(+) = (2R)-3-phospho-glyceroyl phosphate + NADH + H(+) [RHEA:10300]
  Location: Cytoplasm
  Function: Catalyzes the oxidative phosphorylation of glyceraldehyde 3-phosphate (G3P) to 1,3-bisphosphoglycerate (BPG) using the cofactor NAD. The first reaction step involves the formation of a hemiacetal intermediate between G3P and a cysteine residue, and this hemiacetal intermediate is then oxidized to a thioester, with concomitant reduction of NAD to NADH. The reduced NADH is then exchanged with the second NAD, and the thioester is attacked by a nucleophilic inorganic phosphate to produce BPG.
  Evidence for the pathway: curator inference

Pathway: glycolysis (carbohydrate degradation) in Atlantibacter hermannii (Escherichia hermannii).
